# UDP-D-xylose:3-O-alpha-D-mannopyranosyl-alpha-D-mannopyranose xylosylphosphotransferase
KEGG reaction R09642

Equation
UDP-D-xylose + 3-O-alpha-D-Mannopyranosyl-alpha-D-mannopyranose <=> UMP + 3-O-(6-O-alpha-D-Xylosylphospho-alpha-D-mannopyranosyl)-alpha-D-mannopyranose

Compounds
UMP (C00105, C9H13N2O9P)
UDP-D-xylose (C00190, C14H22N2O16P2)
3-O-alpha-D-Mannopyranosyl-alpha-D-mannopyranose (C19773, C12H22O11)
3-O-(6-O-alpha-D-Xylosylphospho-alpha-D-mannopyranosyl)-alpha-D-mannopyranose (C19774, C17H31O18P)

Substrate-product pairs
UMP / UDP-D-xylose (RC00002)
3-O-alpha-D-Mannopyranosyl-alpha-D-mannopyranose / 3-O-(6-O-alpha-D-Xylosylphospho-alpha-D-mannopyranosyl)-alpha-D-mannopyranose (RC00017)

Enzymes
3-O-alpha-D-mannopyranosyl-alpha-D-mannopyranose xylosylphosphotransferase (EC 2.7.8.32)

Cross-references
RHEA: 28265
